Organism: Clostridium novyi (strain NT)

Sub-pathway: L-seryl-tRNA(Sec) from L-serine and tRNA(Sec)
Step 1 of 1: Serine--tRNA ligase, gene serS (NT01CX_0848), UniProt A0Q3T2, EC 6.1.1.11
  tRNA(Ser) + L-serine + ATP = L-seryl-tRNA(Ser) + AMP + diphosphate + H(+) [RHEA:12292]
  tRNA(Sec) + L-serine + ATP = L-seryl-tRNA(Sec) + AMP + diphosphate + H(+) [RHEA:42580]
  Location: Cytoplasm
  Function: Catalyzes the attachment of serine to tRNA(Ser). Is also able to aminoacylate tRNA(Sec) with serine, to form the misacylated tRNA L-seryl-tRNA(Sec), which will be further converted into selenocysteinyl-tRNA(Sec).
  Evidence for the pathway: by sequence model

Pathway: selenocysteinyl-tRNA(Sec) biosynthesis (aminoacyl-trna biosynthesis) in Clostridium novyi (strain NT).
